Ethyl (R)-3-hydroxybutanoate
KEGG compound C03499

[Properties]
* Formula: C6H12O3
* Exact mass: 132.0786
* Mol weight: 132.16

[Cross-references]
* PubChem: 6311
* ChEBI: 28707
* NIKKAJI: J57.247K
